Reactions and enzymes of one metabolic pathway
1. ATP + 1-phosphatidyl-1D-myo-inositol 5-phosphate = ADP + 1-phosphatidyl-1D-myo-inositol 4,5-bisphosphate
   enzyme: 1-phosphatidylinositol-5-phosphate 4-kinase (EC 2.7.1.149) [Homo sapiens PIP4K2A, PIP4K2B, PIP4K2C; Mus musculus Pip4k2a, Pip4k2b, Pip4k2c]; 1-phosphatidylinositol-4-phosphate 5-kinase (EC 2.7.1.68) [Homo sapiens PIP5K1A, PIP5K1B, PIP5K1C; Mus musculus Pip5k1a, Pip5k1b, Pip5k1c; Saccharomyces cerevisiae S288C MSS4; Arabidopsis thaliana PIP5K1, PIP5K2, PIP5K3, PIP5K4, PIP5K5, PIP5K6, PIP5K7, PIP5K8, PIP5K9, PIP5K10, PIP5K11]
   note: natural substrates
   ids: KEGG R05803; MetaCyc 2.7.1.149-RXN; SABIO-RK 5394; BRENDA BR36935
2. CDP-diacylglycerol + myo-inositol = CMP + 1-phosphatidyl-1D-myo-inositol
   enzyme: CDP-diacylglycerol-inositol 3-phosphatidyltransferase (EC 2.7.8.11) [Homo sapiens CDIPT; Mus musculus Cdipt; Saccharomyces cerevisiae S288C PIS1; Arabidopsis thaliana PIS1, PIS2]
   note: natural substrates
   ids: KEGG R01802; MetaCyc 2.7.8.11-RXN; SABIO-RK 1888; BRENDA BR48086
3. 1-phosphatidyl-1D-myo-inositol 4,5-bisphosphate + H2O = 1D-myo-inositol 1,4,5-trisphosphate + diacylglycerol
   enzyme: phosphoinositide phospholipase C (EC 3.1.4.11) [Homo sapiens PLCB1, PLCB2, PLCB3, PLCB4, PLCD1, PLCD3, PLCD4, PLCE1, PLCG1, PLCG2, PLCH1, PLCH2; Mus musculus Plcb1, Plcb2, Plcb3, Plcd1, Plcd3, Plcd4, Plce1, Plcg1, Plcg2, Plch1, Plch2, Plcz1; Saccharomyces cerevisiae S288C PLC1; Arabidopsis thaliana PLC1, PLC2, PLC3, PLC4, PLC5, PLC6, PLC7, PLC8, PLC9]; phospholipase C (EC 3.1.4.3) [Homo sapiens SMPD1, PHOSPHO1, SGMS1, SGMS2; Mus musculus Smpd1, Phospho1, Sgms1, Sgms2; Arabidopsis thaliana NPC4, NPC5]
   note: natural substrates
   ids: KEGG R03435; MetaCyc 3.1.4.11-RXN; SABIO-RK 3231; BRENDA BR48403
4. ATP + 1-phosphatidyl-1D-myo-inositol = ADP + 1-phosphatidyl-1D-myo-inositol 4-phosphate
   enzyme: 1-phosphatidylinositol 4-kinase (EC 2.7.1.67) [Homo sapiens PI4K2A, PI4K2B, PI4KA, PI4KB; Mus musculus Pi4k2a, Pi4k2b, Pi4ka, Pi4kb; Saccharomyces cerevisiae S288C LSB6, PIK1, STT4, TOR2; Arabidopsis thaliana PI4KA1, PI4KA2, PI4KB1, PI4KB2, PI4KG1, PI4KG2, PI4KG3, PI4KG4, PI4KG5, PI4KG6, PI4KG7, PI4KG8]
   note: natural substrates
   ids: KEGG R03361; MetaCyc 1-PHOSPHATIDYLINOSITOL-KINASE-RXN; SABIO-RK 3168; BRENDA BR47794
5. ATP + 1-phosphatidyl-1D-myo-inositol 4-phosphate = ADP + 1-phosphatidyl-1D-myo-inositol 4,5-bisphosphate
   enzyme: phosphatidylinositol-4,5-bisphosphate 3-kinase (EC 2.7.1.153) [Homo sapiens IPMK, PIK3C2A, PIK3CA, PIK3CB, PIK3CD, PIK3CG; Mus musculus Ipmk, Pik3c2a, Pik3ca, Pik3cb, Pik3cd, Pik3cg]; phosphatidylinositol-4-phosphate 3-kinase (EC 2.7.1.154) [Homo sapiens PIK3C2A, PIK3C2B, PIK3C2G, PIK3CG; Mus musculus Pik3c2a, Pik3c2g, Pik3cg]; 1-phosphatidylinositol-4-phosphate 5-kinase (EC 2.7.1.68) [Homo sapiens PIP5K1A, PIP5K1B, PIP5K1C; Mus musculus Pip5k1a, Pip5k1b, Pip5k1c; Saccharomyces cerevisiae S288C MSS4; Arabidopsis thaliana PIP5K1, PIP5K2, PIP5K3, PIP5K4, PIP5K5, PIP5K6, PIP5K7, PIP5K8, PIP5K9, PIP5K10, PIP5K11]; 1-phosphatidylinositol-5-phosphate 4-kinase (EC 2.7.1.149) [Homo sapiens PIP4K2A, PIP4K2B, PIP4K2C; Mus musculus Pip4k2a, Pip4k2b, Pip4k2c]
   note: natural substrates
   ids: KEGG R03469; MetaCyc 2.7.1.68-RXN; SABIO-RK 3263; BRENDA BR47795
Gene names in square brackets are Swiss-Prot proteins with that EC number.

Pathway: D-myo-inositol (1,4,5)-trisphosphate biosynthesis (MetaCyc pathway; reactions matched in BKMS-react)